CDC6:ORC:origin complex (CDC6:ORC:origin complex [nucleoplasm])
Signalling relations curated in SPIKE. Organism: Homo sapiens.
Generated from Reactome CDC6_ORC_origin_complex__nucleoplasm_1

- Complex with members: CDC6, ORC:origin